Fpr1
Organism: Mus musculus
Protein name: N-formyl peptide receptor 1

Receptors in cell-cell communication lists:
1. Anxa1 (Annexin A1): listed by Baccin 2020, OmniPath ligrecextra; most lists have ligand and receptor the other way round; membrane ligand; curators' verdict: irrelevant; PMID 10882119, 16189514